Palmidrol (cpd16300) in ModelSEED biochemistry

formula C18H37NO2, charge 0, mass 299.0; SMILES CCCCCCCCCCCCCCCC(=O)NCCO; InChIKey HXYVTAGFYLMHSO-UHFFFAOYSA-N

Synonyms: N-palmitoylethanolamine; Anandamide (16:0); Hydroxyethylpalmitamide; Monoethanolamine palmitic acid amide; N-(2-Hydroxyethyl)palmitamide; N-(2-hydroxyethyl)hexadecanamide; N-hexadecanoylethanolamine; PEA

KEGG C16512; MetaCyc CPD-20399; ChEBI 71464

Formed in:
- H2O + N-hexadecanoyl-sn-glycero-3-phosphoethanolamine <=> H+ + Glycerol-3-phosphate + Palmidrol (rxn52084)
- H2O + N-hexadecanoyl-1,2-di-(9Z-octadecenoyl)-sn-glycero-3-phosphoethanolamine <=> H+ + Palmidrol + 1,2-(9Z-octadecenoyl)-sn-glycero-3-phosphate (rxn52107)
- H2O + N,1-dihexadecanoyl-sn-glycero-3-phosphoethanolamine <=> H+ + 1-Palmitoylglycerol 3-phosphate + Palmidrol (rxn52116)
- H2O + N,1-dihexadecanoyl-2-(9Z,12Z-octadecadienoyl)-sn-glycero-3-phosphoethanolamine <=> H+ + Palmidrol + 1-16:0-2-18:2-phosphatidate (rxn52117)
- H2O + 1,2-dihexadecanoyl-sn-glycero-3-phospho-(N-hexadecanoyl)-ethanolamine <=> H+ + Palmidrol + dipalmitoyl phosphatidate (rxn53144)
- H2O + N-hexadecanoyl-1-(9Z-octadecenoyl)-sn-glycero-3-phosphoethanolamine <=> H+ + 1-Acyl-sn-glycerol 3-phosphate + Palmidrol (rxn53437)
- H2O + 1-O-(1Z-octadecenyl)-sn-glycero-3-phospho-N-hexadecanoyl-ethanolamine <=> H+ + Palmidrol + 1-O-(1Z-octadecenyl)-sn-glycero-3-phosphate (rxn53441)
- H2O + 1-(1Z-octadecenoyl)-2-(9Z-octadecenoyl)-sn-glycero-3-phospho-N-hexadecanoyl-ethanolamine <=> H+ + Palmidrol + 1-O-(1Z-octadecenoyl)-2-(9Z-octadecenoyl)-sn-glycero-3-phosphate (rxn54101)
- H2O + N-hexadecanoyl-1,2-diacyl-sn-glycero-3-phosphoethanolamine <=> H+ + Palmidrol + a 1,2-diacyl-sn-glycero-3-phosphate (rxn54117)
- H2O + N-hexadecanoyl-1,2-diacyl-sn-glycero-3-phosphoethanolamine <=> H+ + Palmidrol + L-PHOSPHATIDATE (rxn60324)
Consumed in:
- H2O + Palmidrol <=> Aminoethanol + Palmitate (rxn52014)